Fructoselysine kinase (frlD, b3374, UniProt P45543)

Organism: Escherichia coli K-12 MG1655
EC: 2.7.1.218
General function: Involved in phosphotransferase activity, alcohol group as acceptor
Specific function: Phosphorylates fructoselysine to yield fructoselysine 6- phosphate

Reactions:
Fructoselysine + Adenosine triphosphate <=> Fructoselysine 6-phosphate + ADP
1-[(5-Amino-5-carboxypentyl)amino]-1-deoxyfructose + Adenosine triphosphate => Fructoselysine-6-phosphate + ADP + Hydrogen ion

Pathways:
Fructoselysine and Psicoselysine Degradation (PW002049)

Metabolites:
Adenosine triphosphate; ADP; Fructoselysine; Fructoselysine-6-phosphate; Hydrogen ion

References:
PMID 9278503, PMID 16738553, PMID 12147680